Dephosphorylated G2/mitotic-specific cyclin-2 CLB2 (G2/mitotic-specific cyclin-2 CLB2, CLB2, UniProt P24869)

Organism: Saccharomyces cerevisiae S288C

Regulation:
M-phase inducer phosphatase activates (+) Dephosphorylated G2/mitotic-specific cyclin-2 CLB2

Function:
B-type cyclin involved in cell cycle progression; activates Cdc28p to promote the transition from G2 to M phase; accumulates during G2 and M, then targeted via a destruction box motif for ubiquitin-mediated degradation by the proteasome; CLB2 has a paralog, CLB1, that arose from the whole genome duplication. - Yeast Genome